Schematic pathway linking cancer treatment, survivorship, adverse events, and quality of life (Original figure by Syril Pettit)
Do current approaches to assessing therapy related adverse events align with the needs of long-term cancer patients and survivors?. Syril D. Pettit, et al. Cardiooncology. 2018;4:5. PMC7048033, Fig. 1
